A biosynthetic gene cluster
Organism: Actinomadura melliaura (NCBI taxon 360723)
Biosynthetic class: other ('Alkaloid')
Locus: DQ297453.1
Annotation: completeness unknown, quality questionable.

Genes, in cluster order
ABC02779.1 (509 aa, - strand): unknown. predicted role: biosynthetic; domains PF00881
ABC02780.1 (372 aa, - strand): unknown. predicted role: biosynthetic; domains Lant_dehydr_C
ABC02781.1 (275 aa, - strand): unknown. predicted role: biosynthetic; domains Lant_dehydr_C
ABC02782.1 (879 aa, - strand): unknown. predicted role: biosynthetic; domains Lant_dehydr_N
ABC02783.1 (496 aa, - strand): NADH oxidase. predicted role: biosynthetic; domains PF00881
ABC02784.1 (618 aa, - strand): hypothetical protein. predicted role: biosynthetic; domains YcaO, TIGR03604
ABC02785.1 (669 aa, - strand): hypothetical protein. predicted role: biosynthetic; domains Thiopeptide_F_RRE, Heterocycloanthracin_C_RRE
atA (ABC02786.1; 602 aa, - strand): putative amidotransferase. predicted role: biosynthetic, additional; domains GATase_7, Asn_synthase
atS10 (ABC02787.1; 238 aa, + strand): putative aminomethylase. predicted role: biosynthetic, additional
atG1 (ABC02788.1; 400 aa, + strand): putative O-glycosyltransferase. predicted role: biosynthetic, additional; domains MGT
atO (ABC02789.1; 478 aa, + strand): putative L-tryptophan oxidase
atD (ABC02790.1; 1020 aa, + strand): putative CCA synthetase. predicted role: biosynthetic; domains indsynth
atC (ABC02791.1; 534 aa, + strand): putative FAD-monooxygenase. predicted role: biosynthetic, additional
atP (ABC02792.1; 401 aa, + strand): putative cytochrome P450 enzyme. predicted role: biosynthetic, additional; domains p450
atS13 (ABC02793.1; 369 aa, + strand): putative aminotransferase. predicted role: biosynthetic, additional; domains DegT_DnrJ_EryC1
atS7 (ABC02794.1; 352 aa, + strand): putative sugar activating enzyme. predicted role: biosynthetic, additional; domains NTP_transf_3
atM (ABC02795.1; 268 aa, - strand): D-glucose O-methyltransferase. predicted role: biosynthetic, additional; domain order oMT
atM1 (ABC02796.1; 195 aa, + strand): N-methyltransferase. predicted role: biosynthetic, additional
atB (ABC02797.1; 435 aa, + strand): putative antiporter. predicted role: transport
atS12 (ABC02798.1; 327 aa, - strand): putative dTDP-4-keto-6-deoxy-L-hexose 2,3-reductase. predicted role: biosynthetic, additional
atS14 (ABC02799.1; 483 aa, - strand): probable NDP-hexose-2,3-dehydratase
atG (ABC02800.1; 445 aa, + strand): N-glycosyltransferase. predicted role: biosynthetic, additional; domains MGT
atS8 (ABC02801.1; 450 aa, + strand): putative UDP-N-acetyl-D-mannosaminuronic acid dehydrogenase. predicted role: biosynthetic, additional
atS9 (ABC02802.1; 329 aa, + strand): putative UDP-glucose 4-epimerase. predicted role: biosynthetic, additional; domain order NAD_binding_4
atE (ABC02803.1; 175 aa, + strand): putative regulatory protein. predicted role: regulatory
atR (ABC02804.1; 933 aa, + strand): putative regulatory protein. predicted role: regulatory
atH (ABC02805.1; 535 aa, - strand): putative tryptophan halogenase. predicted role: biosynthetic, additional; domains Trp_halogenase
atI (ABC02806.1; 485 aa, - strand): putative transmembrane efflux protein. predicted role: transport

References: PMID 16873021

This cluster makes AT2433-A1 (MIBiG BGC0000809).

Compounds
AT2433-A1: C34H35ClN4O9, 678.2093 Da; SMILES CN[C@H]1CO[C@H](C[C@@H]1O)OC[C@H]1O[C@H]([C@H](O)[C@@H](O)[C@@H]1OC)N1C2=C3NC4=C(C=CC=C4)C3=C3C(=O)N(C)C(=O)C3=C2C2=C1C(Cl)=CC=C2; database ids npatlas:NPA011993